Automatic matches of the figure's words to Homo sapiens gene names (unchecked): CCL18, ARF6, SRC

Paper: PMC8971730
Pathway figure: CCL18 promotes breast cancer progression by exosomal miR-760 activation of ARF6/Src/PI3K/Akt pathway
